MNXR163985: reaction in the MetaNetX namespace

Reaction: O-(S-docosanoylpantetheine-4'-phosphoryl)-L-serine residue + H(+) + AMP = a holo-[(phenol)carboxyphthiodiolenone synthase] + docosanoyl-AMP
Mass and charge balanced.

The same reaction in each source database:
- MetaCyc RXN-18544: (behenoyl)adenylate + a holo-[(phenol)carboxyphthiodiolenone synthase] => a behenoyl-[(phenol)carboxyphthiodiolenone synthase] + AMP + H+
